Source: MiMeDB, the Microbial Metabolites Database

## Reactions (main precursor => main product)
CL(10:0/18:0/20:1(13Z)/24:1(11Z)) => 2-MLCL(10:0/0:0/20:1(13Z)/24:1(11Z)); enzyme: Cardiolipin-specific deacylase 1, mitochondrial; found in 2 microbes, among them Saccharomyces cerevisiae, Schizosaccharomyces pombe; source RHEA
CL(10:0/18:0/20:1(13Z)/24:1(9Z)) => 2-MLCL(10:0/0:0/20:1(13Z)/24:1(9Z)); enzyme: Cardiolipin-specific deacylase 1, mitochondrial; found in 2 microbes, among them Saccharomyces cerevisiae, Schizosaccharomyces pombe; source RHEA
CL(10:0/18:0/22:0/22:0) => 2-MLCL(22:0/22:0/10:0/0:0); enzyme: Cardiolipin-specific deacylase 1, mitochondrial; found in 2 microbes, among them Saccharomyces cerevisiae, Schizosaccharomyces pombe; source RHEA
CL(10:0/18:0/22:0/22:1(11Z)) => 2-MLCL(10:0/0:0/22:0/22:1(11Z)); enzyme: Cardiolipin-specific deacylase 1, mitochondrial; found in 2 microbes, among them Saccharomyces cerevisiae, Schizosaccharomyces pombe; source RHEA
CL(10:0/18:0/22:0/22:1(9Z)) => 2-MLCL(10:0/0:0/22:0/22:1(9Z)); enzyme: Cardiolipin-specific deacylase 1, mitochondrial; found in 2 microbes, among them Saccharomyces cerevisiae, Schizosaccharomyces pombe; source RHEA
CL(10:0/18:0/22:1(11Z)/22:1(11Z)) => 2-MLCL(22:1(11Z)/22:1(11Z)/10:0/0:0); enzyme: Cardiolipin-specific deacylase 1, mitochondrial; found in 2 microbes, among them Saccharomyces cerevisiae, Schizosaccharomyces pombe; source RHEA
CL(10:0/18:0/22:1(11Z)/22:1(9Z)) => 2-MLCL(22:1(11Z)/22:1(9Z)/10:0/0:0); enzyme: Cardiolipin-specific deacylase 1, mitochondrial; found in 2 microbes, among them Saccharomyces cerevisiae, Schizosaccharomyces pombe; source RHEA
CL(10:0/18:0/22:1(9Z)/22:1(11Z)) => 2-MLCL(22:1(9Z)/22:1(11Z)/10:0/0:0); enzyme: Cardiolipin-specific deacylase 1, mitochondrial; found in 2 microbes, among them Saccharomyces cerevisiae, Schizosaccharomyces pombe; source RHEA
CL(10:0/18:0/22:1(9Z)/22:1(9Z)) => 2-MLCL(22:1(9Z)/22:1(9Z)/10:0/0:0); enzyme: Cardiolipin-specific deacylase 1, mitochondrial; found in 2 microbes, among them Saccharomyces cerevisiae, Schizosaccharomyces pombe; source RHEA
CL(10:0/18:1(11Z)/18:1(11Z)/18:1(11Z)) => 2-MLCL(10:0/0:0/18:1(11Z)/18:1(11Z)); enzyme: Cardiolipin-specific deacylase 1, mitochondrial; found in 2 microbes, among them Saccharomyces cerevisiae, Schizosaccharomyces pombe; source RHEA
CL(10:0/18:1(11Z)/18:1(11Z)/18:1(9Z)) => 2-MLCL(10:0/0:0/18:1(11Z)/18:1(9Z)); enzyme: Cardiolipin-specific deacylase 1, mitochondrial; found in 2 microbes, among them Saccharomyces cerevisiae, Schizosaccharomyces pombe; source RHEA
CL(10:0/18:1(11Z)/18:1(11Z)/20:0) => 2-MLCL(10:0/0:0/18:1(11Z)/20:0); enzyme: Cardiolipin-specific deacylase 1, mitochondrial; found in 2 microbes, among them Saccharomyces cerevisiae, Schizosaccharomyces pombe; source RHEA
CL(10:0/18:1(11Z)/18:1(11Z)/20:1(11Z)) => 2-MLCL(10:0/0:0/18:1(11Z)/20:1(11Z)); enzyme: Cardiolipin-specific deacylase 1, mitochondrial; found in 2 microbes, among them Saccharomyces cerevisiae, Schizosaccharomyces pombe; source RHEA
CL(10:0/18:1(11Z)/18:1(11Z)/20:1(13Z)) => 2-MLCL(10:0/0:0/18:1(11Z)/20:1(13Z)); enzyme: Cardiolipin-specific deacylase 1, mitochondrial; found in 2 microbes, among them Saccharomyces cerevisiae, Schizosaccharomyces pombe; source RHEA
CL(10:0/18:1(11Z)/18:1(11Z)/22:0) => 2-MLCL(10:0/0:0/18:1(11Z)/22:0); enzyme: Cardiolipin-specific deacylase 1, mitochondrial; found in 2 microbes, among them Saccharomyces cerevisiae, Schizosaccharomyces pombe; source RHEA
CL(10:0/18:1(11Z)/18:1(11Z)/22:1(11Z)) => 2-MLCL(10:0/0:0/18:1(11Z)/22:1(11Z)); enzyme: Cardiolipin-specific deacylase 1, mitochondrial; found in 2 microbes, among them Saccharomyces cerevisiae, Schizosaccharomyces pombe; source RHEA
CL(10:0/18:1(11Z)/18:1(11Z)/22:1(9Z)) => 2-MLCL(10:0/0:0/18:1(11Z)/22:1(9Z)); enzyme: Cardiolipin-specific deacylase 1, mitochondrial; found in 2 microbes, among them Saccharomyces cerevisiae, Schizosaccharomyces pombe; source RHEA
CL(10:0/18:1(11Z)/18:1(11Z)/24:0) => 2-MLCL(10:0/0:0/18:1(11Z)/24:0); enzyme: Cardiolipin-specific deacylase 1, mitochondrial; found in 2 microbes, among them Saccharomyces cerevisiae, Schizosaccharomyces pombe; source RHEA
CL(10:0/18:1(11Z)/18:1(11Z)/24:1(11Z)) => 2-MLCL(10:0/0:0/18:1(11Z)/24:1(11Z)); enzyme: Cardiolipin-specific deacylase 1, mitochondrial; found in 2 microbes, among them Saccharomyces cerevisiae, Schizosaccharomyces pombe; source RHEA
CL(10:0/18:1(11Z)/18:1(11Z)/24:1(9Z)) => 2-MLCL(10:0/0:0/18:1(11Z)/24:1(9Z)); enzyme: Cardiolipin-specific deacylase 1, mitochondrial; found in 2 microbes, among them Saccharomyces cerevisiae, Schizosaccharomyces pombe; source RHEA
CL(10:0/18:1(11Z)/18:1(11Z)/26:0) => 2-MLCL(10:0/0:0/18:1(11Z)/26:0); enzyme: Cardiolipin-specific deacylase 1, mitochondrial; found in 2 microbes, among them Saccharomyces cerevisiae, Schizosaccharomyces pombe; source RHEA
CL(10:0/18:1(11Z)/18:1(11Z)/26:1(11Z)) => 2-MLCL(10:0/0:0/18:1(11Z)/26:1(11Z)); enzyme: Cardiolipin-specific deacylase 1, mitochondrial; found in 2 microbes, among them Saccharomyces cerevisiae, Schizosaccharomyces pombe; source RHEA
CL(10:0/18:1(11Z)/18:1(9Z)/18:1(11Z)) => 2-MLCL(10:0/0:0/18:1(9Z)/18:1(11Z)); enzyme: Cardiolipin-specific deacylase 1, mitochondrial; found in 2 microbes, among them Saccharomyces cerevisiae, Schizosaccharomyces pombe; source RHEA
CL(10:0/18:1(11Z)/18:1(9Z)/18:1(9Z)) => 2-MLCL(10:0/0:0/18:1(9Z)/18:1(9Z)); enzyme: Cardiolipin-specific deacylase 1, mitochondrial; found in 2 microbes, among them Saccharomyces cerevisiae, Schizosaccharomyces pombe; source RHEA
CL(10:0/18:1(11Z)/18:1(9Z)/20:0) => 2-MLCL(10:0/0:0/18:1(9Z)/20:0); enzyme: Cardiolipin-specific deacylase 1, mitochondrial; found in 2 microbes, among them Saccharomyces cerevisiae, Schizosaccharomyces pombe; source RHEA
CL(10:0/18:1(11Z)/18:1(9Z)/20:1(11Z)) => 2-MLCL(10:0/0:0/18:1(9Z)/20:1(11Z)); enzyme: Cardiolipin-specific deacylase 1, mitochondrial; found in 2 microbes, among them Saccharomyces cerevisiae, Schizosaccharomyces pombe; source RHEA
CL(10:0/18:1(11Z)/18:1(9Z)/20:1(13Z)) => 2-MLCL(10:0/0:0/18:1(9Z)/20:1(13Z)); enzyme: Cardiolipin-specific deacylase 1, mitochondrial; found in 2 microbes, among them Saccharomyces cerevisiae, Schizosaccharomyces pombe; source RHEA
CL(10:0/18:1(11Z)/18:1(9Z)/22:0) => 2-MLCL(10:0/0:0/18:1(9Z)/22:0); enzyme: Cardiolipin-specific deacylase 1, mitochondrial; found in 2 microbes; source RHEA
CL(10:0/18:1(11Z)/18:1(9Z)/22:1(11Z)) => 2-MLCL(10:0/0:0/18:1(9Z)/22:1(11Z)); enzyme: Cardiolipin-specific deacylase 1, mitochondrial; found in 2 microbes, among them Saccharomyces cerevisiae, Schizosaccharomyces pombe; source RHEA
CL(10:0/18:1(11Z)/18:1(9Z)/22:1(9Z)) => 2-MLCL(10:0/0:0/18:1(9Z)/22:1(9Z)); enzyme: Cardiolipin-specific deacylase 1, mitochondrial; found in 2 microbes, among them Saccharomyces cerevisiae, Schizosaccharomyces pombe; source RHEA
CL(10:0/18:1(11Z)/18:1(9Z)/24:0) => 2-MLCL(10:0/0:0/18:1(9Z)/24:0); enzyme: Cardiolipin-specific deacylase 1, mitochondrial; found in 2 microbes, among them Saccharomyces cerevisiae, Schizosaccharomyces pombe; source RHEA
CL(10:0/18:1(11Z)/18:1(9Z)/24:1(11Z)) => 2-MLCL(10:0/0:0/18:1(9Z)/24:1(11Z)); enzyme: Cardiolipin-specific deacylase 1, mitochondrial; found in 2 microbes, among them Saccharomyces cerevisiae, Schizosaccharomyces pombe; source RHEA
CL(10:0/18:1(11Z)/18:1(9Z)/24:1(9Z)) => 2-MLCL(10:0/0:0/18:1(9Z)/24:1(9Z)); enzyme: Cardiolipin-specific deacylase 1, mitochondrial; found in 2 microbes, among them Saccharomyces cerevisiae, Schizosaccharomyces pombe; source RHEA
CL(10:0/18:1(11Z)/18:1(9Z)/26:0) => 2-MLCL(10:0/0:0/18:1(9Z)/26:0); enzyme: Cardiolipin-specific deacylase 1, mitochondrial; found in 2 microbes, among them Saccharomyces cerevisiae, Schizosaccharomyces pombe; source RHEA
CL(10:0/18:1(11Z)/18:1(9Z)/26:1(11Z)) => 2-MLCL(10:0/0:0/18:1(9Z)/26:1(11Z)); enzyme: Cardiolipin-specific deacylase 1, mitochondrial; found in 2 microbes, among them Saccharomyces cerevisiae, Schizosaccharomyces pombe; source RHEA
CL(10:0/18:1(11Z)/20:0/20:0) => 2-MLCL(10:0/0:0/20:0/20:0); enzyme: Cardiolipin-specific deacylase 1, mitochondrial; found in 2 microbes, among them Saccharomyces cerevisiae, Schizosaccharomyces pombe; source RHEA
CL(10:0/18:1(11Z)/20:0/20:1(11Z)) => 2-MLCL(10:0/0:0/20:0/20:1(11Z)); enzyme: Cardiolipin-specific deacylase 1, mitochondrial; found in 2 microbes, among them Saccharomyces cerevisiae, Schizosaccharomyces pombe; source RHEA
CL(10:0/18:1(11Z)/20:0/20:1(13Z)) => 2-MLCL(10:0/0:0/20:0/20:1(13Z)); enzyme: Cardiolipin-specific deacylase 1, mitochondrial; found in 2 microbes, among them Saccharomyces cerevisiae, Schizosaccharomyces pombe; source RHEA
CL(10:0/18:1(11Z)/20:0/22:0) => 2-MLCL(10:0/0:0/20:0/22:0); enzyme: Cardiolipin-specific deacylase 1, mitochondrial; found in 2 microbes, among them Saccharomyces cerevisiae, Schizosaccharomyces pombe; source RHEA
CL(10:0/18:1(11Z)/20:0/22:1(11Z)) => 2-MLCL(10:0/0:0/20:0/22:1(11Z)); enzyme: Cardiolipin-specific deacylase 1, mitochondrial; found in 2 microbes, among them Saccharomyces cerevisiae, Schizosaccharomyces pombe; source RHEA
CL(10:0/18:1(11Z)/20:0/22:1(9Z)) => 2-MLCL(10:0/0:0/20:0/22:1(9Z)); enzyme: Cardiolipin-specific deacylase 1, mitochondrial; found in 2 microbes, among them Saccharomyces cerevisiae, Schizosaccharomyces pombe; source RHEA
CL(10:0/18:1(11Z)/20:0/24:0) => 2-MLCL(10:0/0:0/20:0/24:0); enzyme: Cardiolipin-specific deacylase 1, mitochondrial; found in 2 microbes, among them Saccharomyces cerevisiae, Schizosaccharomyces pombe; source RHEA
CL(10:0/18:1(11Z)/20:0/24:1(11Z)) => 2-MLCL(10:0/0:0/20:0/24:1(11Z)); enzyme: Cardiolipin-specific deacylase 1, mitochondrial; found in 2 microbes, among them Saccharomyces cerevisiae, Schizosaccharomyces pombe; source RHEA
CL(10:0/18:1(11Z)/20:0/24:1(9Z)) => 2-MLCL(10:0/0:0/20:0/24:1(9Z)); enzyme: Cardiolipin-specific deacylase 1, mitochondrial; found in 2 microbes, among them Saccharomyces cerevisiae, Schizosaccharomyces pombe; source RHEA
CL(10:0/18:1(11Z)/20:1(11Z)/20:1(11Z)) => 2-MLCL(10:0/0:0/20:1(11Z)/20:1(11Z)); enzyme: Cardiolipin-specific deacylase 1, mitochondrial; found in 2 microbes, among them Saccharomyces cerevisiae, Schizosaccharomyces pombe; source RHEA
CL(10:0/18:1(11Z)/20:1(11Z)/20:1(13Z)) => 2-MLCL(10:0/0:0/20:1(11Z)/20:1(13Z)); enzyme: Cardiolipin-specific deacylase 1, mitochondrial; found in 2 microbes, among them Saccharomyces cerevisiae, Schizosaccharomyces pombe; source RHEA
CL(10:0/18:1(11Z)/20:1(11Z)/22:0) => 2-MLCL(10:0/0:0/20:1(11Z)/22:0); enzyme: Cardiolipin-specific deacylase 1, mitochondrial; found in 2 microbes; source RHEA
CL(10:0/18:1(11Z)/20:1(11Z)/22:1(11Z)) => 2-MLCL(10:0/0:0/20:1(11Z)/22:1(11Z)); enzyme: Cardiolipin-specific deacylase 1, mitochondrial; found in 2 microbes, among them Saccharomyces cerevisiae, Schizosaccharomyces pombe; source RHEA
CL(10:0/18:1(11Z)/20:1(11Z)/22:1(9Z)) => 2-MLCL(10:0/0:0/20:1(11Z)/22:1(9Z)); enzyme: Cardiolipin-specific deacylase 1, mitochondrial; found in 2 microbes, among them Saccharomyces cerevisiae, Schizosaccharomyces pombe; source RHEA
CL(10:0/18:1(11Z)/20:1(11Z)/24:0) => 2-MLCL(10:0/0:0/20:1(11Z)/24:0); enzyme: Cardiolipin-specific deacylase 1, mitochondrial; found in 2 microbes, among them Saccharomyces cerevisiae, Schizosaccharomyces pombe; source RHEA
CL(10:0/18:1(11Z)/20:1(11Z)/24:1(11Z)) => 2-MLCL(10:0/0:0/20:1(11Z)/24:1(11Z)); enzyme: Cardiolipin-specific deacylase 1, mitochondrial; found in 2 microbes, among them Saccharomyces cerevisiae, Schizosaccharomyces pombe; source RHEA
CL(10:0/18:1(11Z)/20:1(11Z)/24:1(9Z)) => 2-MLCL(10:0/0:0/20:1(11Z)/24:1(9Z)); enzyme: Cardiolipin-specific deacylase 1, mitochondrial; found in 2 microbes, among them Saccharomyces cerevisiae, Schizosaccharomyces pombe; source RHEA
CL(10:0/18:1(11Z)/20:1(13Z)/20:1(11Z)) => 2-MLCL(10:0/0:0/20:1(13Z)/20:1(11Z)); enzyme: Cardiolipin-specific deacylase 1, mitochondrial; found in 2 microbes, among them Saccharomyces cerevisiae, Schizosaccharomyces pombe; source RHEA
CL(10:0/18:1(11Z)/20:1(13Z)/20:1(13Z)) => 2-MLCL(10:0/0:0/20:1(13Z)/20:1(13Z)); enzyme: Cardiolipin-specific deacylase 1, mitochondrial; found in 2 microbes, among them Saccharomyces cerevisiae, Schizosaccharomyces pombe; source RHEA
CL(10:0/18:1(11Z)/20:1(13Z)/22:0) => 2-MLCL(10:0/0:0/20:1(13Z)/22:0); enzyme: Cardiolipin-specific deacylase 1, mitochondrial; found in 2 microbes, among them Saccharomyces cerevisiae, Schizosaccharomyces pombe; source RHEA
CL(10:0/18:1(11Z)/20:1(13Z)/22:1(11Z)) => 2-MLCL(10:0/0:0/20:1(13Z)/22:1(11Z)); enzyme: Cardiolipin-specific deacylase 1, mitochondrial; found in 2 microbes, among them Saccharomyces cerevisiae, Schizosaccharomyces pombe; source RHEA
CL(10:0/18:1(11Z)/20:1(13Z)/22:1(9Z)) => 2-MLCL(10:0/0:0/20:1(13Z)/22:1(9Z)); enzyme: Cardiolipin-specific deacylase 1, mitochondrial; found in 2 microbes, among them Saccharomyces cerevisiae, Schizosaccharomyces pombe; source RHEA
CL(10:0/18:1(11Z)/20:1(13Z)/24:0) => 2-MLCL(10:0/0:0/20:1(13Z)/24:0); enzyme: Cardiolipin-specific deacylase 1, mitochondrial; found in 2 microbes, among them Saccharomyces cerevisiae, Schizosaccharomyces pombe; source RHEA
CL(10:0/18:1(11Z)/20:1(13Z)/24:1(11Z)) => 2-MLCL(10:0/0:0/20:1(13Z)/24:1(11Z)); enzyme: Cardiolipin-specific deacylase 1, mitochondrial; found in 2 microbes, among them Saccharomyces cerevisiae, Schizosaccharomyces pombe; source RHEA
CL(10:0/18:1(11Z)/20:1(13Z)/24:1(9Z)) => 2-MLCL(10:0/0:0/20:1(13Z)/24:1(9Z)); enzyme: Cardiolipin-specific deacylase 1, mitochondrial; found in 2 microbes, among them Saccharomyces cerevisiae, Schizosaccharomyces pombe; source RHEA
CL(10:0/18:1(11Z)/22:0/22:0) => 2-MLCL(22:0/22:0/10:0/0:0); enzyme: Cardiolipin-specific deacylase 1, mitochondrial; found in 2 microbes, among them Saccharomyces cerevisiae, Schizosaccharomyces pombe; source RHEA
CL(10:0/18:1(11Z)/22:0/22:1(11Z)) => 2-MLCL(10:0/0:0/22:0/22:1(11Z)); enzyme: Cardiolipin-specific deacylase 1, mitochondrial; found in 2 microbes, among them Saccharomyces cerevisiae, Schizosaccharomyces pombe; source RHEA
CL(10:0/18:1(11Z)/22:0/22:1(9Z)) => 2-MLCL(10:0/0:0/22:0/22:1(9Z)); enzyme: Cardiolipin-specific deacylase 1, mitochondrial; found in 2 microbes, among them Saccharomyces cerevisiae, Schizosaccharomyces pombe; source RHEA
CL(10:0/18:1(11Z)/22:1(11Z)/22:1(11Z)) => 2-MLCL(22:1(11Z)/22:1(11Z)/10:0/0:0); enzyme: Cardiolipin-specific deacylase 1, mitochondrial; found in 2 microbes, among them Saccharomyces cerevisiae, Schizosaccharomyces pombe; source RHEA
CL(10:0/18:1(11Z)/22:1(11Z)/22:1(9Z)) => 2-MLCL(22:1(11Z)/22:1(9Z)/10:0/0:0); enzyme: Cardiolipin-specific deacylase 1, mitochondrial; found in 2 microbes, among them Saccharomyces cerevisiae, Schizosaccharomyces pombe; source RHEA
CL(10:0/18:1(11Z)/22:1(9Z)/22:1(11Z)) => 2-MLCL(22:1(9Z)/22:1(11Z)/10:0/0:0); enzyme: Cardiolipin-specific deacylase 1, mitochondrial; found in 2 microbes, among them Saccharomyces cerevisiae, Schizosaccharomyces pombe; source RHEA
CL(10:0/18:1(11Z)/22:1(9Z)/22:1(9Z)) => 2-MLCL(22:1(9Z)/22:1(9Z)/10:0/0:0); enzyme: Cardiolipin-specific deacylase 1, mitochondrial; found in 2 microbes, among them Saccharomyces cerevisiae, Schizosaccharomyces pombe; source RHEA
CL(10:0/18:1(9Z)/10:0/18:1(9Z)) => 2-MLCL(10:0/0:0/10:0/18:1(9Z)); enzyme: Cardiolipin-specific deacylase 1, mitochondrial; found in 2 microbes, among them Saccharomyces cerevisiae, Schizosaccharomyces pombe; source RHEA
CL(10:0/18:1(9Z)/18:1(9Z)/26:1(11Z)) => 2-MLCL(10:0/0:0/18:1(9Z)/26:1(11Z)); enzyme: Cardiolipin-specific deacylase 1, mitochondrial; found in 2 microbes, among them Saccharomyces cerevisiae, Schizosaccharomyces pombe; source RHEA
CL(10:0/18:1(9Z)/20:0/20:0) => 2-MLCL(10:0/0:0/20:0/20:0); enzyme: Cardiolipin-specific deacylase 1, mitochondrial; found in 2 microbes, among them Saccharomyces cerevisiae, Schizosaccharomyces pombe; source RHEA
CL(10:0/18:1(9Z)/20:0/20:1(11Z)) => 2-MLCL(10:0/0:0/20:0/20:1(11Z)); enzyme: Cardiolipin-specific deacylase 1, mitochondrial; found in 2 microbes, among them Saccharomyces cerevisiae, Schizosaccharomyces pombe; source RHEA
CL(10:0/18:1(9Z)/20:0/20:1(13Z)) => 2-MLCL(10:0/0:0/20:0/20:1(13Z)); enzyme: Cardiolipin-specific deacylase 1, mitochondrial; found in 2 microbes, among them Saccharomyces cerevisiae, Schizosaccharomyces pombe; source RHEA
CL(10:0/18:1(9Z)/20:0/22:0) => 2-MLCL(10:0/0:0/20:0/22:0); enzyme: Cardiolipin-specific deacylase 1, mitochondrial; found in 2 microbes, among them Saccharomyces cerevisiae, Schizosaccharomyces pombe; source RHEA
CL(10:0/18:1(9Z)/20:0/22:1(11Z)) => 2-MLCL(10:0/0:0/20:0/22:1(11Z)); enzyme: Cardiolipin-specific deacylase 1, mitochondrial; found in 2 microbes, among them Saccharomyces cerevisiae, Schizosaccharomyces pombe; source RHEA
CL(10:0/18:1(9Z)/20:0/22:1(9Z)) => 2-MLCL(10:0/0:0/20:0/22:1(9Z)); enzyme: Cardiolipin-specific deacylase 1, mitochondrial; found in 2 microbes, among them Saccharomyces cerevisiae, Schizosaccharomyces pombe; source RHEA
CL(10:0/18:1(9Z)/20:0/24:0) => 2-MLCL(10:0/0:0/20:0/24:0); enzyme: Cardiolipin-specific deacylase 1, mitochondrial; found in 2 microbes, among them Saccharomyces cerevisiae, Schizosaccharomyces pombe; source RHEA
CL(10:0/18:1(9Z)/20:0/24:1(11Z)) => 2-MLCL(10:0/0:0/20:0/24:1(11Z)); enzyme: Cardiolipin-specific deacylase 1, mitochondrial; found in 2 microbes, among them Saccharomyces cerevisiae, Schizosaccharomyces pombe; source RHEA
CL(10:0/18:1(9Z)/20:0/24:1(9Z)) => 2-MLCL(10:0/0:0/20:0/24:1(9Z)); enzyme: Cardiolipin-specific deacylase 1, mitochondrial; found in 2 microbes, among them Saccharomyces cerevisiae, Schizosaccharomyces pombe; source RHEA
CL(10:0/18:1(9Z)/20:1(11Z)/20:1(11Z)) => 2-MLCL(10:0/0:0/20:1(11Z)/20:1(11Z)); enzyme: Cardiolipin-specific deacylase 1, mitochondrial; found in 2 microbes, among them Saccharomyces cerevisiae, Schizosaccharomyces pombe; source RHEA
CL(10:0/18:1(9Z)/20:1(11Z)/20:1(13Z)) => 2-MLCL(10:0/0:0/20:1(11Z)/20:1(13Z)); enzyme: Cardiolipin-specific deacylase 1, mitochondrial; found in 2 microbes, among them Saccharomyces cerevisiae, Schizosaccharomyces pombe; source RHEA

Reaction type: Deacylation